Spermidine
Salmo salar, Comparative Toxicogenomics Database, MeSH D013095

Effects on cell and tissue processes:
- [Glyphosate results in decreased regulation of cellular metabolic process] which results in increased abundance of Spermidine, in Kidney, Epithelial Cells (PMID 35429611)
